Pathway figure: The activation of TLR2 by Leishmania sp., leading to a proinflammatory (left), or anti-inflammatory arm (centre and right)
Paper: Toll-Like Receptors in Leishmania Infections: Guardians or Promoters?. Marilia S. Faria, et al. J Parasitol Res. 2012;2012:930257. PMC3317170, Figure 1
Text mining of the figure suggests these Homo sapiens genes: TLR2, MYD88, SOCS3, TH, TLR4

Caption: Model for the activation of TLR2 by Leishmania sp., leading to a proinflammatory (left), or anti-inflammatory arm (centre and right). In early studies, L. major stimulated the transcription of IL1α through a MyD88-dependent pathway, but not the IL1α production at the protein level, suggesting the triggering of anti-inflammatory stimuli negatively controlling IL1-α production []. LPG or additional undefined TLR2 ligands promote the synthesis of cytokines, nitric oxide (NO), and reactive oxygen species (ROS) that are related to parasite killing and to the development of a protective Th1 response, through MyD-88-dependent pathways [–]. L. major LPG also induces the production of suppressors of the cytokine signaling family proteins SOCS-1 and SOCS-3 [], whose activities are associated with diminished cytokine production and prevention of TLR4 signaling []. Lack of TLR2 increased the resistance to infections with L. braziliensis [] and L. amazonensis [] decreased lesion formation and parasite burdens, suggesting that TLR2 is required for disease promotion. In RAW macrophages, the infection with L. amazonensis promotes the phosphorylation of PKR and the activation of the PKR promoter and enhances the synthesis of both PKR and of type 1-IFNs, and those events require TLR2 []. The levels of SOD1 expression are elevated in association with PKR activation and IFNβ production, resulting in increased parasite replication []. L. donovani downmodulates TLR2 responses in macrophages by inhibiting MAPp38 kinase, leading to IL10 production []. The dashed lines indicate that intermediate steps of the pathways are either not identified or not represented in the figure.
